Organism: Homo sapiens

Steps (the source gives no order; links and order are inferred where one step's product is used by another):

(1)
Inputs: dsRNA
Outputs: inosine RNA
Compartment: nucleus
Catalysed by: ADAR
Followed by: step 2

(2) Complex assembly
Inputs: Matrin3 (MATR3) [nucleus] + p54nrb (NONO) [nucleus] + inosine RNA [nucleus] + PSF (SFPQ) [nucleus]
Outputs: p54nrb/PSF/Matrin3/inosine RNA
Where:
  p54nrb/PSF/Matrin3/inosine RNA = complex of inosine RNA, PSF (SFPQ), Matrin3 (MATR3), p54nrb (NONO)

(3) Transport
Inputs: edited RNA [nucleus]
Outputs: edited RNA [cytoplasm]

Genes (4): ADAR, MATR3, NONO, SFPQ

These steps make up the pathway: antisense pathway
BioCarta (as imported by the Pathway Interaction Database) antisensepathway

Outcomes:
- posttranscriptional gene silencing: activated by: dsRNA